# all-trans-Pentaprenyl diphosphate + Isopentenyl diphosphate <=> all-trans-Hexaprenyl diphosphate + Diphosphate
KEGG reaction R05613

Equation:
all-trans-Pentaprenyl diphosphate + Isopentenyl diphosphate <=> all-trans-Hexaprenyl diphosphate + Diphosphate

Compounds:
Diphosphate (C00013, H4P2O7)
Isopentenyl diphosphate (C00129, C5H12O7P2)
all-trans-Hexaprenyl diphosphate (C01230, C30H52O7P2)
all-trans-Pentaprenyl diphosphate (C04217, C25H44O7P2)

Substrate-product pairs:
Isopentenyl diphosphate / all-trans-Hexaprenyl diphosphate (RC00279)

Enzymes:
(EC 2.5.1.-)
